MNXR195482: L amino acid ligase Ala Met

Reaction: L-alanine + ATP + L-methionine = Ala Met + ADP + phosphate
Not balanced or not checked.
Compounds:
- L-alanine (MNXM1105732; chebi:57972), C3H7NO2, charge 0, SMILES C[C@H]([NH3+])C(=O)[O-]
- ATP (MNXM3; chebi:30616), C10H12N5O13P3, charge -4, SMILES NC1=NC=NC2=C1N=CN2[C@@H]1O[C@H](COP(=O)([O-])OP(=O)([O-])OP(=O)([O-])[O-])[C@@H](O)[C@H]1O
- L-methionine (MNXM738804; chebi:57844), C5H11NO2S, charge 0, SMILES CSCC[C@H]([NH3+])C(=O)[O-]
- Ala Met (MNXM1370130; biggM:ala_L_met__L)
- ADP (MNXM40333; chebi:456216), C10H12N5O10P2, charge -3, SMILES NC1=NC=NC2=C1N=CN2[C@@H]1O[C@H](COP(=O)([O-])OP(=O)([O-])[O-])[C@@H](O)[C@H]1O
- phosphate (MNXM9; chebi:43474), HO4P, charge -2, SMILES [H]OP(=O)([O-])[O-]

The same reaction in each source database:
- BiGG LAAL20 (L amino acid ligase Ala Met): ADP C10H12N5O10P2 + H+ + Phosphate + Ala Met C8H16N2O3S = L-Alanine + ATP C10H12N5O13P3 + L-Methionine
